MALL
Type: protein
Organism: Homo sapiens
Identifier: Q13021
Protein name: MAL-like protein

Curated causal relations that act on it:
JUN (Transcription factor Jun) increases the expression of MALL by transcriptional regulation.
  Evidence (PMID 42017444; Homo sapiens, PANC-1 cell): Intervention experiments revealed that JUN modulation directly altered MALL expression levels, with JUN overexpression elevating and JUN knockdown reducing MALL expression levels by quantitative PCR and Western blot (Figure 4K,L, Figure S6I). To confirm direct transcriptional regulation, chromatin immunoprecipitation assays confirmed direct JUN binding to the endogenous MALL promoter region (Figure 4M).